Ortholog: two-component system, sporulation sensor kinase D
KEGG ortholog K13532
Symbol: kinD
EC: 2.7.13.3

## Pathways
- Two-component system (map02020)

## Functional classification
- KEGG Orthology (KO) > Brite Hierarchies > Protein families: metabolism > Protein kinases
- KEGG Orthology (KO) > Brite Hierarchies > Protein families: signaling and cellular processes > Two-component system
- Enzymes > 2. Transferases > 2.7  Transferring phosphorus-containing groups > 2.7.13  Protein-histidine kinases > 2.7.13.3  histidine kinase
- Protein kinases > Histidine kinases > Spo family [OT]
- Two-component system > Spo family > KinABCDE-Spo0FA (sporulation control)

## Genes in model organisms
- Bacillus subtilis subsp. subtilis 168: kinD

## Cross-references
- GO: 0000155

## References
- Jiang M et al. Multiple histidine kinases regulate entry into stationary phase and sporulation in Bacillus subtilis. Mol Microbiol 38:535-42 (2000) doi:10.1046/j.1365-2958.2000.02148.x
